A biochemical reaction

Equation:
Butin + 2-Oxoglutarate + Oxygen <=> Fustin + Succinate + CO2

Compounds:
* Oxygen (C00007, O2)
* CO2 (C00011, CO2)
* 2-Oxoglutarate (C00026, C5H6O5)
* Succinate (C00042, C4H6O4)
* Fustin (C01378, C15H12O6)
* Butin (C09614, C15H12O5)

Substrate-product pairs:
* Fustin / Butin (RC00230)

Pathways:
* Flavonoid biosynthesis (map00941)

Name of this reaction: flavanone,2-oxoglutarate:oxygen oxidoreductase (3-hydroxylating)
KEGG reaction R07997

Enzymes:
* flavanone 3-dioxygenase (EC 1.14.11.9)

Orthologs:
* naringenin 3-dioxygenase (F3H, K00475): Arabidopsis F3H
